Gentamicin C complex predicted based on sequencing results in M. echinospora CCTCC M 2018898
Overproduction of gentamicin B in industrial strain Micromonospora echinospora CCTCC M 2018898 by cloning of the missing genes genR and genS. Yingying Chang, et al. Metab Eng Commun. 2019 Dec;9:e00096. PMC6838515, Fig. 1

Biosynthesis gene cluster of gentamicin C complex and the predicted biosynthetic pathway of gentamicin B in M. echinospora CCTCC M 2018898.(A) Synthetic gene cluster of gentamicin C complex predicted based on sequencing results in M. echinospora CCTCC M 2018898. (B) Biosynthetic pathway of gentamicin C complex and the predicted biosynthetic pathway of gentamicin B.
